Automatic matches of the figure's words to Homo sapiens gene names (unchecked): TNF, XIAP, FADD, APAF1

Caption: (A). A schematic, simplified apoptosis pathway. XIAP inhibits apoptosis by directly binding to and inhibition of caspase-9, caspase-3 and -7. Smac protein binds to XIAP and antagonizes XIAP to promote activation of caspases and apoptosis. (B). Design of bivalent Smac mimetics to target both the BIR2 and BIR3 domains of XIAP by mimicking the binding of dimeric Smac protein.
Paper: Design, Synthesis and Characterization of A Potent, Non-Peptide, Cell-Permeable, Bivalent Smac Mimetic that Concurrently Targets both the BIR2 and BIR3 Domains in XIAP. Haiying Sun, et al. J Am Chem Soc. ;129(49):15279-15294. PMC2553712, Figure 1
Pathway figure: Design, Synthesis and Characterization of A Potent, Non-Peptide, Cell-Permeable, Bivalent Smac Mimetic that Concurrently Targets both the BIR2 and BIR3 Domains in XIAP
